DBNDD2 (Homo sapiens): relations recorded in Comparative Toxicogenomics Database
Gene-to-gene relations here were derived automatically, often by joining two papers through a shared chemical. They need not mean that one gene acts on the other.

DBNDD2 has its expression controlled by TGFB1 [PMID 30165855].
DBNDD2 is affected by 17beta-estradiol [PMID 30165855]; 5-aza-2'-deoxycytidine [PMID 23300844]; Aflatoxin B2 alpha [PMID 30157460]; N(alpha)-methyl-L-tryptophan [PMID 31054353]; all-trans-retinoic acid [PMID 23724009]; arsenite(3-) [PMID 22959463]; azoxystrobin [PMID 33512557]; benzo[a]pyrene [PMID 22228805, 26238291, 27901495]; benzo[a]pyrene diol epoxide I [PMID 26238291]; butanal [PMID 26079696]; cisplatin [PMID 23300844, 27392435]; cyclosporin A [PMID 33631201]; deguelin [PMID 33512557]; genistein [PMID 18847459]; gold molecular entity [PMID 34973136]; lead(0) [PMID 28903495]; pentanal [PMID 26079696]; picoxystrobin [PMID 33512557]; progesterone [PMID 21795739]; rotenone [PMID 33512557]; triclosan [PMID 30510588]; urethane [PMID 28818685].